Regulon: PdhR regulon
Organism: Aeromonas salmonicida subsp. salmonicida A449
Source: RegPrecise 3
Regulator type: Transcription factor
Regulation mode: repressor
Size: 4 genes in 1 operons
Method: comparative genomics reconstruction; positions are relative to the first gene's start codon
Biological process: Pyruvate metabolism
Effector: Pyruvate
Regulator family: GntR/Others
Regulator locus tag: ASA_0418
Regulog: PdhR - Psychromonadaceae/Aeromonadales

Regulated operons:
- pdhR-aceE-aceF-lpdA. Sites: ATTGGTCAGACCAAT at -170 (score 6.1); ATTGGTAATACCAAT at -31 (score 6.3). Genes: pdhR (ASA_0418): Transcriptional repressor for pyruvate dehydrogenase complex; aceE (ASA_0419): Pyruvate dehydrogenase E1 component (EC 1.2.4.1); aceF (ASA_0420): Dihydrolipoamide acetyltransferase component of pyruvate dehydrogenase complex (EC 2.3.1.12); lpdA (ASA_0421): Dihydrolipoamide dehydrogenase (EC 1.8.1.4) / Dihydrolipoamide dehydrogenase of pyruvate dehydrogenase complex (EC 1.8.1.4).
